SBML model, repository wikipathways/SARS-CoV-2-WikiPathways: WP4868
Converted automatically from a diagram. The converter did not recognize some arrows, so a reaction below may stand for an inhibition or another kind of link.

Publication: PMID 31226023

The induction of Type I interferons and signaling is the first response leading to the innate immune reactions during SARS-COV-2 infection. The virus can enter host cells through two mechanisms. If it enters the cell via diffusion mediated by TMPRSS2, the virus ssRNA will be detected by RIG-I and MDA5 in the cytosol. If the virus enters the cell via endocytosis, the spike proteins will be processed by CTSL in the lysosome leading to the detection of ssRNA by TLR3,7 and 9 (PMID 33506952). The extracellular virus can also be detected by TLR2,4 and 6 (PMID 33506952). The higher production of TLR4 in men and the presence of TLR7 on the X chromosome may contribute to the different responses between women and men during SARS-CoV 2 infection (PMID 33506952).
TLR7 MYD88-dependent signaling is inhibited at multiple steps by the SARS-CoV Papain-Like Protease (PLpro) domain of nsp3 (red oval). The signaling pathway is critical to induction of type I interferons (INF-I) via IRF3, AP-1 and NFkB transcription factors. INF-I triggers the JAK/STAT pathway leading to the induction of interferon-stimulated genes (ISGs), such as OAS and PKR, which go one to conduct the innate immune response. TREML4 has been shown to be necessary for MYD88 recruitment by TLR7 and STAT1 participation. The inhibition of SARS-CoV-2 PLpro by GRL0617 is proposed based on Ratia, et al. 2008 and 100% sequence identity between SARS-CoV and SARS-CoV-2 across all 13 residues of PLpro involved in binding GRL0617 (82.9% identity across 316 amino acids) as determined by the alignment of RefSeq YP_009725299.1 and PDB 3E9S (https://alexanderpico.github.io/SARS-CoV-2_Alignments/#Nsp3_PLpro_domain). The antimicrobial agent, azithromycin, is in clincal trials as COVID-19 therapy in combination with hydroxychloroquine (Gautret 2020) has been shown to modulate inflammation by inhibiting the activation of many of these same transcription factors.
[-:-] Unknown gpml interaction type: mim-translocation [CATALYSIS:id85b2a1d7] Interaction is not connected [CATALYSIS:id89755b5a] Interaction is not connected [CATALYSIS:a684d] Interaction is not connected [CATALYSIS:c3536] Interaction is not connected [CATALYSIS:b9dd5] Interaction is not connected [CATALYSIS:e1a4c] Interaction is not connected [CATALYSIS:e8101] Interaction is not connected [CATALYSIS:adb7f] Interaction is not connected [CATALYSIS:cac18] Interaction is not connected [CATALYSIS:fcff1] Interaction is not connected [CATALYSIS:e3673] Interaction is not connected [CATALYSIS:d6f6d] Interaction is not connected [CATALYSIS:d6d30] Interaction is not connected [CATALYSIS:c98da] Interaction is not connected [CATALYSIS:bf387] Interaction is not connected [INHIBITION:b6299] Interaction is not connected [INHIBITION:e48f9] Interaction is not connected [INHIBITION:e56b5] Interaction is not connected [TBAR:ba761] Invalid interaction type. [STIMULATION:idd0587e82] Invalid interaction type. [TBAR:e29be] Invalid interaction type. [TRANSCRIPTION_TRANSLATION:id619b1996] Invalid interaction type. [LINE:id782ae218] Invalid interaction type. [TRANSCRIPTION_TRANSLATION:idbbf051e0] Invalid interaction type. [TBAR:dca81] Invalid interaction type. [CATALYSIS:b9579] Invalid interaction type. [STIMULATION:b5e59] Invalid interaction type. [TBAR:id72e167d2] Invalid interaction type. [STIMULATION:c8d59] Invalid interaction type. [CATALYSIS:de4da] Invalid interaction type. [TRANSCRIPTION_TRANSLATION:fc80b] Invalid interaction type. [TRANSCRIPTION_TRANSLATION:bc446] Invalid interaction type. [TRANSCRIPTION_TRANSLATION:c04cc] Invalid interaction type. [TBAR:d52dc] Invalid interaction type. [CATALYSIS:aabad] Invalid interaction type. [CATALYSIS:bb605] Invalid interaction type. [CATALYSIS:de4c5] Invalid interaction type. [CATALYSIS:eaa62] Invalid interaction type. [Label:e788c] Label cannot be part of reaction. Tranforming to Unknown [Endosome:b8c2d] Shape can not be part of reaction. Tranforming to Unknown [SARS-CoV 2:bdef8] Shape can not be part of reaction. Tranforming to Unknown [SARS-CoV 2:c8487] Shape can not be part of reaction. Tranforming to Unknown [SARS-CoV 2:a63e3] Shape can not be part of reaction. Tranforming to Unknown [P:ba287] OVAL cannot be part of a complex. Skipping. [P:ffc9d] OVAL cannot be part of a complex. Skipping. [P:fd975] OVAL cannot be part of a complex. Skipping. [P:be1d3] OVAL cannot be part of a complex. Skipping. [P:f0353] OVAL cannot be part of a complex. Skipping. [P:bbb52] OVAL cannot be part of a complex. Skipping. [Mitochondria:e970b] MITOCHONDRIA cannot be part of a complex. Skipping. [HeterodimerAssociationReaction:ed722] Reaction should contain at least 2 reactants. GraphId: ed722 [-:-] Miriam data (PUBMED: 19893639) for b22d1 already exists. Ignoring... [HeterodimerAssociationReaction:id3cf0d202] Reaction should contain at least 2 reactants. GraphId: id3cf0d202 [HeterodimerAssociationReaction:id5e8cde6a] Reaction should contain at least 2 reactants. GraphId: id5e8cde6a [HeterodimerAssociationReaction:b1a40] Reaction should contain at least 2 reactants. GraphId: b1a40 [-:-] Miriam data (PUBMED: 30406125) for e1bdb already exists. Ignoring... [HeterodimerAssociationReaction:f3314] Reaction should contain at least 2 reactants. GraphId: f3314 [HeterodimerAssociationReaction:bd252] Reaction should contain at least 2 reactants. GraphId: bd252 [HeterodimerAssociationReaction:idf6e0bc7f] Reaction should contain at least 2 reactants. GraphId: idf6e0bc7f [HeterodimerAssociationReaction:ed2f7] Reaction should contain at least 2 reactants. GraphId: ed2f7 [Complex:f285c] Empty element is invalid [Complex:f5e66] Empty element is invalid [Complex:acfe9] Empty element is invalid [Complex:a7a8e] Empty element is invalid

Compartments: virus protein (size 1); comp_1 (size 1); Nucleus (size 1); default (size 1)

Species
- SARS-CoV 2 RNA [Nucleus]: symbol species_0; initial 0
- IRF7 [Nucleus]: symbol species_1; initial 0; Ensembl ENSG00000185507
- STAT1 [Nucleus]: symbol species_2; initial 0; Ensembl ENSG00000115415
- SARS-CoV 2 [Nucleus]: symbol species_3; initial 0
- dffb5 [Nucleus]: symbol species_4; initial 0
- azithromycin [Nucleus]: symbol species_5; initial 0
- d46a8 [Nucleus]: symbol species_6; initial 0
- OAS3 [Nucleus]: symbol species_7; initial 0; Ensembl ENSG00000111331
- Pro-inflammatory 
cytokines production [comp_1]: symbol species_8; initial 0
- JAK1 [Nucleus]: symbol species_9; initial 0; Ensembl ENSG00000162434
- TLR9 [Nucleus]: symbol species_10; initial 0; UniProt Q9NR96 TLR9
- db1fb [Nucleus]: symbol species_11; initial 0
- ACE2 [default]: symbol species_12; initial 0; UniProt Q9BYF1 ACE2
- TRAF3 [Nucleus]: symbol species_13; initial 0; Ensembl ENSG00000131323
- SARS-CoV 2 [Nucleus]: symbol species_14; initial 0
- c82e3 [Nucleus]: symbol species_15; initial 0
- d7884 [default]: symbol species_16; initial 0
- TREML4  [default]: symbol species_17; initial 0; UniProt Q6UXN2 TREML4
- b8d9b [Nucleus]: symbol species_18; initial 0
- IFNAR2 [Nucleus]: symbol species_19; initial 0; Ensembl ENSG00000159110
- nsp10 [Nucleus]: symbol species_20; initial 0. PDB structure for SARS-CoV strain: 6JYT
- OAS1 [Nucleus]: symbol species_21; initial 0; Ensembl ENSG00000089127
- SARS-CoV 2 [Nucleus]: symbol species_22; initial 0
- TBK1 [Nucleus]: symbol species_23; initial 0; Ensembl ENSG00000183735
- IRF3 [Nucleus]: symbol species_24; initial 0; Ensembl ENSG00000126456
- SARS-CoV 2 [default]: symbol species_25; initial 0
- PKR [Nucleus]: symbol species_26; initial 0; Ensembl ENSG00000055332
- ISGs [comp_1]: symbol species_27; initial 0
- RIG-I (DDX58) [Nucleus]: symbol species_28; initial 0; Ensembl ENSG00000107201
- nsp1 [Nucleus]: symbol species_29; initial 0. PDB structure for SARS-CoV strain: 6JYT
- TLR2 [default]: symbol species_30; initial 0; UniProt O60603 TLR2
- ISRE [comp_1]: symbol species_31; initial 0
- fd019 [Nucleus]: symbol species_32; initial 0
- TYK2 [Nucleus]: symbol species_33; initial 0; Ensembl ENSG00000105397
- IFNAR1 [Nucleus]: symbol species_34; initial 0; Ensembl ENSG00000142166
- MYD88 [Nucleus]: symbol species_35; initial 0; Ensembl ENSG00000172936
- Endosome [Nucleus]: symbol species_36; initial 0
- ORF6 [Nucleus]: symbol species_37; initial 0; UniProt P0DTC6. PDB structure for SARS-CoV strain: 6JYT
- TRIF
 [Nucleus]: symbol species_38; initial 0
- STAT2 [Nucleus]: symbol species_39; initial 0; Ensembl ENSG00000170581
- TMPRSS2 [default]: symbol species_40; initial 0; UniProt O15393 TMPRSS2
- b8407 [Nucleus]: symbol species_41; initial 0
- IRAK4 [Nucleus]: symbol species_42; initial 0; Ensembl ENSG00000198001
- ORF3a [default]: symbol species_43; initial 0; UniProt P0DTC3. PDB structure for SARS-CoV strain: 6JYT
- nsp15 [Nucleus]: symbol species_44; initial 0. PDB structure for SARS-CoV strain: 6JYT
- dd322 [Nucleus]: symbol species_45; initial 0
- OAS2 [Nucleus]: symbol species_46; initial 0; Ensembl ENSG00000111335
- nsp16 [Nucleus]: symbol species_47; initial 0. PDB structure for SARS-CoV strain: 6JYT
- MDA5  [Nucleus]: symbol species_48; initial 0; Ensembl ENSG00000115267
- bc0e3 [Nucleus]: symbol species_49; initial 0
- IRF3 [Nucleus]: symbol species_50; initial 0; Ensembl ENSG00000126456
- NFkB [Nucleus]: symbol species_51; initial 0
- INF-I alpha/ beta [default]: symbol species_52; initial 0
- TLR6 [default]: symbol species_53; initial 0; UniProt Q9Y2C9 TLR6
- TLR7 [Nucleus]: symbol species_54; initial 0; Ensembl ENSG00000196664
- INF-I alpha/ beta [comp_1]: symbol species_55; initial 0
- MAVS [comp_1]: symbol species_56; initial 0; Ensembl ENSG00000088888
- TRAF6 [Nucleus]: symbol species_57; initial 0; Ensembl ENSG00000175104
- GRL0617 [Nucleus]: symbol species_58; initial 0
- IKBKE [Nucleus]: symbol species_59; initial 0; Ensembl ENSG00000263528
- PLpro (nsp3) [Nucleus]: symbol species_60; initial 0; refseq YP_009725299.1
- TLR3 [Nucleus]: symbol species_61; initial 0; UniProt O15455 TLR3
- IRF3 [Nucleus]: symbol species_62; initial 0; Ensembl ENSG00000126456
- TLR4 [default]: symbol species_63; initial 0; UniProt O00206 TLR4
- STAT2 [Nucleus]: symbol species_64; initial 0; Ensembl ENSG00000170581
- nsp13 [Nucleus]: symbol species_65; initial 0; refseq QII57165.1. PDB structure for SARS-CoV strain: 6JYT
- INF-I alpha/ beta [Nucleus]: symbol species_66; initial 0
- IRF9 [Nucleus]: symbol species_67; initial 0; Ensembl ENSG00000213928
- Innate Immunity [Nucleus]: symbol species_68; initial 0
- STAT1 [Nucleus]: symbol species_69; initial 0; Ensembl ENSG00000115415
- nsp14 [Nucleus]: symbol species_70; initial 0. PDB structure for SARS-CoV strain: 6JYT

Reactions
1. fa67c (biochemical reaction): bc0e3 [Nucleus] => IRF3 [Nucleus] (species_50)
   PMID 32695122
2. ef27c (biochemical reaction): TRAF3 [Nucleus] => bc0e3 [Nucleus]
   PMID 32695122
3. e1751: nsp15 [Nucleus] => MDA5  [Nucleus]
   PMID 32726355
4. id7c297d34 (biochemical reaction): IRAK4 [Nucleus] => TRAF3 [Nucleus]
   PMID 33506952
5. b22d1: azithromycin [Nucleus] => Pro-inflammatory 
cytokines production [comp_1]
   PMID 19893639, PMID 17667842
6. idbbf051e0 (biochemical reaction): b8d9b [Nucleus] => INF-I alpha/ beta [comp_1]
   PMID 33506952
7. idcb3aff58: nsp13 [Nucleus] => TBK1 [Nucleus]
   PMID 32979938, PMID 33337934, PMID 32733001
8. e7327: nsp10 [Nucleus] => RIG-I (DDX58) [Nucleus]
   PMID 32726355
9. b9579: SARS-CoV 2 [default] => TLR2 [default]
10. c8d59: SARS-CoV 2 RNA [Nucleus] => TLR7 [Nucleus]
   PMID 33506952
11. de4c5: SARS-CoV 2 [default] => TLR6 [default]
12. idd0587e82: SARS-CoV 2 RNA [Nucleus] => TLR3 [Nucleus]
   PMID 33506952
13. e29be: GRL0617 [Nucleus] => PLpro (nsp3) [Nucleus]
   PMID 22088887, PMID 18852458
14. id5bdc9aa8 (biochemical reaction): SARS-CoV 2 [Nucleus] (species_14) => SARS-CoV 2 RNA [Nucleus]
   PMID 32695122
15. id619b1996 (biochemical reaction): INF-I alpha/ beta [comp_1] => INF-I alpha/ beta [Nucleus]
   PMID 31226023
16. dca81: PLpro (nsp3) [Nucleus] => TRAF3 [Nucleus]
17. id5e8cde6a: SARS-CoV 2 RNA [Nucleus] => RIG-I (DDX58) [Nucleus]
   PMID 32726355, PMID 32695122
18. f3314: SARS-CoV 2 RNA [Nucleus] => MDA5  [Nucleus]
   PMID 32726355, PMID 32695122
19. fbdcb (biochemical reaction): NFkB [Nucleus] => Pro-inflammatory 
cytokines production [comp_1]
   PMID 33506952
20. bebd6 (biochemical reaction): TLR4 [default] => TRIF
 [Nucleus]
   PMID 33506952
21. d0ce3 (biochemical reaction): MYD88 [Nucleus] => TRAF6 [Nucleus]
   PMID 33506952
22. bb605: SARS-CoV 2 [Nucleus] (species_14) => TMPRSS2 [default]
23. id38b9357c (biochemical reaction): dd322 [Nucleus] => STAT1 [Nucleus] (species_69)
   PMID 32726355
24. bc446 (biochemical reaction): d46a8 [Nucleus] => ISGs [comp_1]
   PMID 31226023
25. c04cc (biochemical reaction): ISGs [comp_1] => c82e3 [Nucleus]
   PMID 31226023
26. e1bdb: azithromycin [Nucleus] => d46a8 [Nucleus]
   PMID 30406125
27. b1a40: TLR9 [Nucleus] => MYD88 [Nucleus]
   PMID 31226023
28. id72e167d2: PLpro (nsp3) [Nucleus] => IRF3 [Nucleus] (species_50)
   PMID 31226023
29. ca320: nsp14 [Nucleus] => MDA5  [Nucleus]
   PMID 32726355
30. a7711 (biochemical reaction): TRIF
 [Nucleus] => TRAF3 [Nucleus]
   PMID 33506952
31. id5db145b0: nsp1 [Nucleus] => INF-I alpha/ beta [Nucleus]
   PMID 32726355
32. dd2da (biochemical reaction): IRF3 [Nucleus] (species_50) => b8d9b [Nucleus]
   PMID 32695122, PMID 33506952
33. ed2f7: RIG-I (DDX58) [Nucleus] => MAVS [comp_1]
   PMID 32726355, PMID 32695122
34. da0cb (biochemical reaction): TLR3 [Nucleus] => TRIF
 [Nucleus]
   PMID 33506952
35. ba761: PLpro (nsp3) [Nucleus] => TRAF6 [Nucleus]
36. de4da: SARS-CoV 2 [Nucleus] (species_14) => ACE2 [default]
37. id2aa49a5d: TREML4  [default] => STAT1 [Nucleus] (species_69)
   PMID 25848864
38. eaa62: SARS-CoV 2 [default] => ACE2 [default]
39. id51069b65 (biochemical reaction): MAVS [comp_1] => TRAF3 [Nucleus]
   PMID 32695122
40. f8a9c (biochemical reaction): TLR4 [default] => MYD88 [Nucleus]
   PMID 33506952
41. d3137: nsp16 [Nucleus] => MDA5  [Nucleus]
   PMID 32726355
42. id3cf0d202: INF-I alpha/ beta [default] => b8407 [Nucleus]
   PMID 31226023
43. idd827ab35 (biochemical reaction): ACE2 [default] => Endosome [Nucleus]
   PMID 33596266
44. fc80b (biochemical reaction): db1fb [Nucleus] => INF-I alpha/ beta [comp_1]
   PMID 33506952
45. c6c90 (biochemical reaction): IRAK4 [Nucleus] => TRAF6 [Nucleus]
   PMID 33506952
46. f88d9 (biochemical reaction): MYD88 [Nucleus] => IRAK4 [Nucleus]
   PMID 33506952
47. ed722: b8407 [Nucleus] => dd322 [Nucleus]
   PMID 31226023
48. b5fd0 (biochemical reaction): TLR6 [default] => MYD88 [Nucleus]
   PMID 33506952
49. e0118 (biochemical reaction): dffb5 [Nucleus] => d46a8 [Nucleus]
   PMID 32726355
50. d52dc: PLpro (nsp3) [Nucleus] => IKBKE [Nucleus]
   PMID 31226023
51. aef8e (biochemical reaction): TRAF6 [Nucleus] => NFkB [Nucleus]
   PMID 33506952
52. f2bcd: nsp1 [Nucleus] => STAT1 [Nucleus] (species_69)
   PMID 32726355
53. b5e59: SARS-CoV 2 RNA [Nucleus] => TLR9 [Nucleus]
   PMID 33506952
54. aabad: SARS-CoV 2 [default] => TLR4 [default]
55. id97a8368b (biochemical reaction): TLR2 [default] => MYD88 [Nucleus]
56. d1353: nsp10 [Nucleus] => MDA5  [Nucleus]
   PMID 32726355
57. id782ae218: INF-I alpha/ beta [Nucleus] <=> INF-I alpha/ beta [default]
   PMID 31226023
58. idf6e0bc7f: TLR7 [Nucleus] => MYD88 [Nucleus]
   stimulator: TREML4  [default]
   PMID 25848864
59. cfeb0 (biochemical reaction): IRF3 [Nucleus] (species_50) => db1fb [Nucleus]
   PMID 32695122, PMID 33506952
60. af7a1 (biochemical reaction): c82e3 [Nucleus] => Innate Immunity [Nucleus]
   PMID 31226023
61. bd252: MDA5  [Nucleus] => MAVS [comp_1]
   PMID 32726355, PMID 32695122
62. ae85d: nsp16 [Nucleus] => RIG-I (DDX58) [Nucleus]
   PMID 32726355
63. d00bf: nsp14 [Nucleus] => RIG-I (DDX58) [Nucleus]
   PMID 32726355